# Amphetamine aspartate, amphetamine sulfate, dextroamphetamine saccharate and dextroamphetamine sulfate
KEGG drug D11624
Also called: Adderall (TN); Mydayis (TN)

## Properties
* Component: Amphetamine aspartate monohydrate, Amphetamine sulfate, Dextroamphetamine saccharate, Dextroamphetamine sulfate

## Efficacy
* Stimulant (central)

## Diseases
* Attention deficit hyperactivity disorder

## Products
* ADDERALL (Teva Pharmaceuticals USA), DEXTROAMPHETAMINE SACCHARATE AND AMPHETAMINE ASPARTATE AND DEXTROAMPHETAMINE SULFATE AND AMPHETAMINE SULFATE (SpecGx LLC), DEXTROAMPHETAMINE SACCHARATE, AMPHETAMINE ASPARTATE MONOHYDRATE, DEXTROAMPHETAMINE SULFATE AND AMPHETAMINE SULFATE (ANI Pharmaceuticals), DEXTROAMPHETAMINE SACCHARATE, AMPHETAMINE ASPARTATE MONOHYDRATE, DEXTROAMPHETAMINE SULFATE AND AMPHETAMINE SULFATE (Amneal Pharmaceuticals of New York LLC), DEXTROAMPHETAMINE SACCHARATE, AMPHETAMINE ASPARTATE MONOHYDRATE, DEXTROAMPHETAMINE SULFATE AND AMPHETAMINE SULFATE (Bryant Ranch Prepack), DEXTROAMPHETAMINE SACCHARATE, AMPHETAMINE ASPARTATE MONOHYDRATE, DEXTROAMPHETAMINE SULFATE AND AMPHETAMINE SULFATE (Bryant Ranch Prepack), DEXTROAMPHETAMINE SACCHARATE, AMPHETAMINE ASPARTATE MONOHYDRATE, DEXTROAMPHETAMINE SULFATE AND AMPHETAMINE SULFATE (Bryant Ranch Prepack), DEXTROAMPHETAMINE SACCHARATE, AMPHETAMINE ASPARTATE MONOHYDRATE, DEXTROAMPHETAMINE SULFATE AND AMPHETAMINE SULFATE (Bryant Ranch Prepack), DEXTROAMPHETAMINE SACCHARATE, AMPHETAMINE ASPARTATE MONOHYDRATE, DEXTROAMPHETAMINE SULFATE AND AMPHETAMINE SULFATE (Bryant Ranch Prepack), DEXTROAMPHETAMINE SACCHARATE, AMPHETAMINE ASPARTATE MONOHYDRATE, DEXTROAMPHETAMINE SULFATE AND AMPHETAMINE SULFATE (Bryant Ranch Prepack), DEXTROAMPHETAMINE SACCHARATE, AMPHETAMINE ASPARTATE MONOHYDRATE, DEXTROAMPHETAMINE SULFATE AND AMPHETAMINE SULFATE (Bryant Ranch Prepack), DEXTROAMPHETAMINE SACCHARATE, AMPHETAMINE ASPARTATE MONOHYDRATE, DEXTROAMPHETAMINE SULFATE AND AMPHETAMINE SULFATE (Bryant Ranch Prepack), DEXTROAMPHETAMINE SACCHARATE, AMPHETAMINE ASPARTATE MONOHYDRATE, DEXTROAMPHETAMINE SULFATE AND AMPHETAMINE SULFATE (Bryant Ranch Prepack), DEXTROAMPHETAMINE SACCHARATE, AMPHETAMINE ASPARTATE MONOHYDRATE, DEXTROAMPHETAMINE SULFATE AND AMPHETAMINE SULFATE (Bryant Ranch Prepack), DEXTROAMPHETAMINE SACCHARATE, AMPHETAMINE ASPARTATE MONOHYDRATE, DEXTROAMPHETAMINE SULFATE AND AMPHETAMINE SULFATE (Bryant Ranch Prepack), DEXTROAMPHETAMINE SACCHARATE, AMPHETAMINE ASPARTATE MONOHYDRATE, DEXTROAMPHETAMINE SULFATE AND AMPHETAMINE SULFATE (Bryant Ranch Prepack), DEXTROAMPHETAMINE SACCHARATE, AMPHETAMINE ASPARTATE MONOHYDRATE, DEXTROAMPHETAMINE SULFATE AND AMPHETAMINE SULFATE (Bryant Ranch Prepack), DEXTROAMPHETAMINE SACCHARATE, AMPHETAMINE ASPARTATE MONOHYDRATE, DEXTROAMPHETAMINE SULFATE AND AMPHETAMINE SULFATE (Camber Pharmaceuticals), DEXTROAMPHETAMINE SACCHARATE, AMPHETAMINE ASPARTATE MONOHYDRATE, DEXTROAMPHETAMINE SULFATE AND AMPHETAMINE SULFATE (Golden State Medical Supply), DEXTROAMPHETAMINE SACCHARATE, AMPHETAMINE ASPARTATE MONOHYDRATE, DEXTROAMPHETAMINE SULFATE AND AMPHETAMINE SULFATE (Granules Pharmaceuticals), DEXTROAMPHETAMINE SACCHARATE, AMPHETAMINE ASPARTATE MONOHYDRATE, DEXTROAMPHETAMINE SULFATE AND AMPHETAMINE SULFATE (Lannett Company), DEXTROAMPHETAMINE SACCHARATE, AMPHETAMINE ASPARTATE MONOHYDRATE, DEXTROAMPHETAMINE SULFATE AND AMPHETAMINE SULFATE (Sandoz), DEXTROAMPHETAMINE SACCHARATE, AMPHETAMINE ASPARTATE MONOHYDRATE, DEXTROAMPHETAMINE SULFATE, AMPHETAMINE SULFATE (Actavis Pharma), DEXTROAMPHETAMINE SACCHARATE, AMPHETAMINE ASPARTATE MONOHYDRATE, DEXTROAMPHETAMINE SULFATE, AMPHETAMINE SULFATE (Sun Pharmaceutical Industries), DEXTROAMPHETAMINE SACCHARATE, AMPHETAMINE ASPARTATE MONOHYDRATE, DEXTROAMPHETAMINE SULFATE, AND AMPHETAMINE SULFATE (Burel Pharmaceuticals), DEXTROAMPHETAMINE SACCHARATE, AMPHETAMINE ASPARTATE MONOHYDRATE, DEXTROAMPHETAMINE SULFATE, AND AMPHETAMINE SULFATE (Elite Laboratories), DEXTROAMPHETAMINE SACCHARATE, AMPHETAMINE ASPARTATE MONOHYDRATE, DEXTROAMPHETAMINE SULFATE, AND AMPHETAMINE SULFATE (Rhodes Pharmaceuticals LLC), DEXTROAMPHETAMINE SACCHARATE, AMPHETAMINE ASPARTATE MONOHYDRATE, DEXTROAMPHETAMINE SULFATE, AND AMPHETAMINE SULFATE (Teva Pharmaceuticals), DEXTROAMPHETAMINE SACCHARATE, AMPHETAMINE ASPARTATE MONOHYDRATE, DEXTROAMPHETAMINE SULFATE, AND AMPHETAMINE SULFATE EXTENDED-RELEASE (Rhodes Pharmaceuticals LLC), DEXTROAMPHETAMINE SACCHARATE, AMPHETAMINE ASPARTATE, DEXTROAMPHETAMINE SULFATE AND AMPHETAMINE SULFATE (Aurolife Pharma), DEXTROAMPHETAMINE SACCHARATE, AMPHETAMINE ASPARTATE, DEXTROAMPHETAMINE SULFATE AND AMPHETAMINE SULFATE (Bryant Ranch Prepack), DEXTROAMPHETAMINE SACCHARATE, AMPHETAMINE ASPARTATE, DEXTROAMPHETAMINE SULFATE AND AMPHETAMINE SULFATE (Bryant Ranch Prepack), DEXTROAMPHETAMINE SACCHARATE, AMPHETAMINE ASPARTATE, DEXTROAMPHETAMINE SULFATE AND AMPHETAMINE SULFATE (Bryant Ranch Prepack), DEXTROAMPHETAMINE SACCHARATE, AMPHETAMINE ASPARTATE, DEXTROAMPHETAMINE SULFATE AND AMPHETAMINE SULFATE (Bryant Ranch Prepack), DEXTROAMPHETAMINE SACCHARATE, AMPHETAMINE ASPARTATE, DEXTROAMPHETAMINE SULFATE AND AMPHETAMINE SULFATE (Bryant Ranch Prepack), DEXTROAMPHETAMINE SACCHARATE, AMPHETAMINE ASPARTATE, DEXTROAMPHETAMINE SULFATE AND AMPHETAMINE SULFATE (Bryant Ranch Prepack), DEXTROAMPHETAMINE SACCHARATE, AMPHETAMINE ASPARTATE, DEXTROAMPHETAMINE SULFATE AND AMPHETAMINE SULFATE (Bryant Ranch Prepack), DEXTROAMPHETAMINE SACCHARATE, AMPHETAMINE ASPARTATE, DEXTROAMPHETAMINE SULFATE AND AMPHETAMINE SULFATE (Bryant Ranch Prepack), DEXTROAMPHETAMINE SACCHARATE, AMPHETAMINE ASPARTATE, DEXTROAMPHETAMINE SULFATE AND AMPHETAMINE SULFATE (Bryant Ranch Prepack), DEXTROAMPHETAMINE SACCHARATE, AMPHETAMINE ASPARTATE, DEXTROAMPHETAMINE SULFATE AND AMPHETAMINE SULFATE (Bryant Ranch Prepack), DEXTROAMPHETAMINE SACCHARATE, AMPHETAMINE ASPARTATE, DEXTROAMPHETAMINE SULFATE AND AMPHETAMINE SULFATE (Bryant Ranch Prepack), DEXTROAMPHETAMINE SACCHARATE, AMPHETAMINE ASPARTATE, DEXTROAMPHETAMINE SULFATE AND AMPHETAMINE SULFATE (Bryant Ranch Prepack), DEXTROAMPHETAMINE SACCHARATE, AMPHETAMINE ASPARTATE, DEXTROAMPHETAMINE SULFATE AND AMPHETAMINE SULFATE (Bryant Ranch Prepack), DEXTROAMPHETAMINE SACCHARATE, AMPHETAMINE ASPARTATE, DEXTROAMPHETAMINE SULFATE AND AMPHETAMINE SULFATE (Elite Laboratories), DEXTROAMPHETAMINE SACCHARATE, AMPHETAMINE ASPARTATE, DEXTROAMPHETAMINE SULFATE AND AMPHETAMINE SULFATE (Epic Pharma), DEXTROAMPHETAMINE SACCHARATE, AMPHETAMINE ASPARTATE, DEXTROAMPHETAMINE SULFATE AND AMPHETAMINE SULFATE (Granules Pharmaceuticals), DEXTROAMPHETAMINE SACCHARATE, AMPHETAMINE ASPARTATE, DEXTROAMPHETAMINE SULFATE AND AMPHETAMINE SULFATE (Lannett Company), DEXTROAMPHETAMINE SACCHARATE, AMPHETAMINE ASPARTATE, DEXTROAMPHETAMINE SULFATE AND AMPHETAMINE SULFATE (NorthStar RxLLC), DEXTROAMPHETAMINE SACCHARATE, AMPHETAMINE ASPARTATE, DEXTROAMPHETAMINE SULFATE AND AMPHETAMINE SULFATE (Oryza Pharmaceuticals), DEXTROAMPHETAMINE SACCHARATE, AMPHETAMINE ASPARTATE, DEXTROAMPHETAMINE SULFATE AND AMPHETAMINE SULFATE (SUNRISE PHARMACEUTICAL), DEXTROAMPHETAMINE SACCHARATE, AMPHETAMINE ASPARTATE, DEXTROAMPHETAMINE SULFATE AND AMPHETAMINE SULFATE (Teva Pharmaceuticals USA), DEXTROAMPHETAMINE SACCHARATE, AMPHETAMINE ASPARTATE, DEXTROAMPHETAMINE SULFATE, AMPHETAMINE SULFATE (GLENMARK PHARMACEUTICALS), DEXTROAMPHETAMINE SACCHARATE, AMPHETAMINE ASPARTATE, DEXTROAMPHETAMINE SULFATE, AMPHETAMINE SULFATE (Neolpharma), DEXTROAMPHETAMINE SACCHARATE, AMPHETAMINE ASPARTATE, DEXTROAMPHETAMINE SULFATE, AMPHETAMINE SULFATE TABLETS,CII (Alvogen), DEXTROAMPHETAMINE SACCHARATE, AMPHETAMINE ASPARTATE, DEXTROAMPHETAMINE SULFATE, AND AMPHETAMINE SULFATE (Bryant Ranch Prepack), DEXTROAMPHETAMINE SACCHARATE, AMPHETAMINE ASPARTATE, DEXTROAMPHETAMINE SULFATE, AND AMPHETAMINE SULFATE (Camber Pharmaceuticals), DEXTROAMPHETAMINE SACCHARATE, AMPHETAMINE ASPARTATE, DEXTROAMPHETAMINE SULFATE, AND AMPHETAMINE SULFATE (Northstar Rx LLC), DEXTROAMPHETAMINE SACCHARATE, AMPHETAMINE ASPARTATE, DEXTROAMPHETAMINE SULFATE, AND AMPHETAMINE SULFATE (Prasco Laboratories), DEXTROAMPHETAMINE SACCHARATE, AMPHETAMINE ASPARTATE, DEXTROAMPHETAMINE SULFATE, AND AMPHETAMINE SULFATE (Sandoz), DEXTROAMPHETAMINE SACCHARATE, AMPHETAMINE ASPARTATE, DEXTROAMPHETAMINE SULFATE, AND AMPHETAMINE SULFATE (Sun Pharmaceutical Industries), MIXED SALTS OF A SINGLE ENTITY AMPHETAMINE PRODUCT (SpecGx LLC), MIXED SALTS OF A SINGLE-ENTITY AMPHETAMINE PRODUCT (SpecGx LLC), NALOXONE HYDROCHLORIDE (Baxter Healthcare Corporation)

## Classification
* USP drug classification > Central Nervous System Agents > Attention Deficit Hyperactivity Disorder Agents, Amphetamines > Amphetamine Aspartate/ Amphetamine Sulfate/ Dextroamphetamine Saccharate/ Dextroamphetamine Sulfate

## Comment
* Product: D11624<US>

## Cross-references
* PubChem: 405226491
